# C1a-C2a:*-*:C1y-C2b; C1y-C2b:C1y-*:C1a+C1y-C2a+C1y; C1y-C4a:C1y-*:C1x+O1a-C1b+O4a
KEGG reaction class RC00954 (atom-type changes at the reaction centre, the different atoms and the matched atoms)

Substrate-product pairs
* Loganin / Secologanin
* Loganate / Secologanate

Reactions
* Loganin + [Reduced NADPH---hemoprotein reductase] + Oxygen <=> Secologanin + [Oxidized NADPH---hemoprotein reductase] + 2 H2O (R03555)
* Loganate + [Reduced NADPH---hemoprotein reductase] + Oxygen <=> Secologanate + [Oxidized NADPH---hemoprotein reductase] + 2 H2O (R05833)

Pathways
* Monoterpenoid biosynthesis (rn00902)
* Metabolic pathways (rn01100)
* Biosynthesis of secondary metabolites (rn01110)

Orthologs
* secologanin synthase [EC:1.14.19.62] (K13400)
